Possible Homo sapiens genes, matched automatically to the figure's text: CXCR3, CXCL9, CXCL10, LTB, CXCL2, CCR2, IL1B, HDAC2, TGFA
Possible Mus musculus genes, matched automatically to the figure's text: Cxcr3, Cxcl9, Cxcl10, Ltb, Cxcl2, Ccr2, Hdac2, Tgfa

Caption: Cigarette smoke-related vascular irritation and activation in patients with COPD. Oxidative irritants including tobacco smoke have a direct effect on the epithelial cells, macrophages, and oedematous basal membranes. The airway smooth muscle markedly increased under excess exposure to ROS. Irritants activate macrophages to release several chemotactic factors including CCL2, which attract inflammatory cells to the lungs and acts on CCR2 to attract monocytes. LTB, CXCL1, and CXCL8 act on CCR2 to attract neutrophils. Neutrophil elastase causes hypersecretion of mucus. CXCL9, CXCL10, and CXCL11 act on CXCR 3, which attracts TH1 and TC 1 cells. TC1 cells, through the release of perforin and granzyme B, induce apoptosis of type I pneumocytes, thereby contributing to emphysema. IFNγ and TNFα released by TH1 stimulate inflammation. Activated macrophages provide oxidative signalling to neutrophils and TH1 cells, which cause an imbalance in the protease/antiprotease system and overexpression of MMP-9 and Ne. The increased expression of Ne induces TNF-α by the NF-κB signalling pathway and accelerates apoptosis of epithelial cells. Oxidative stress activates P13K leading to the phosphorylation and inactivation of HDAC2. Macrophages generate ROS and NO that form ONOO-peroxynitrite and might also inhibit the activity of HDAC2. These modifications of HDAC2 result in corticosteroid resistance in COPD patients. Oxidative stress also drives accelerated ageing through the activation of P13K and reduction in sirtuin-1 levels, which leads to cellular senescence and release of inflammatory proteins, further increasing oxidative stress. ROS can induce tachykinin release from the capsaicin-sensitive sensory that acts on the neurokinin receptors in the airways to induce bronchial hyperresponsiveness. P13K, phosphoinositide 3-kinase; IL, interleukin; TGF, transforming growth factor; MMP, matrix metalloproteinase; MUC5AC; Ne, neutrophil elastase; ROS, reactive oxygen species; CCL, CC-chemokine ligand; CCR, CC-chemokine receptor; CXCL, CXC-chemokine ligand; CXCR, CXC-chemokine receptor; TH1, T helper1 cells; TC1, type 1 cytotoxic; NO, nitric oxide; ONOO−, peroxynitrite
Paper: Novel drug delivery systems targeting oxidative stress in chronic obstructive pulmonary disease: a review. You Xu, et al. J Nanobiotechnology. 2020;18:145. PMC7570055, F2
Pathway figure: Cigarette smoke-related vascular irritation and activation in patients with COPD
